yihXY-dtd-fabY
Escherichia coli K-12 MG1655, RegulonDB 14.5

Location: 4075553-4078438, forward strand
Promoter sequences: the transcription start is the capital letter

Genes in order:
1. yihX (b3885): α-D-glucose-1-phosphate phosphatase YihX
2. yihY (b3886): PF03631 family membrane protein YihY
3. dtd (b3887): D-aminoacyl-tRNA deacylase
4. madA (b3888): malonyl-ACP decarboxylase

Transcription units:
- yihX, yihY, dtd, madA, from promoter yihXp, start -5 from yihX, sequence gccacatagccaaacccatcctttcccgctacagttaatttcttgtggcgcgaaaggaggCaaaaatgctctatatctttg. Weak evidence.
